CRX
Type: protein
Organism: Homo sapiens
Identifier: O43186
Protein name: Cone-rod homeobox protein

Targets:
- CRX increases the expression of BEST1 by transcriptional regulation (indirect). PMID 18849347
- CRX increases the expression of RBP3 by transcriptional regulation (indirect). PMID 10354480
- CRX increases the expression of RS1 by transcriptional regulation (indirect). PMID 18927113
- CRX represses the expression of RBP3 by transcriptional regulation (indirect). PMID 15277472
- CRX represses the expression of RHO by transcriptional regulation (indirect). PMID 15277472